Pathway: protein lipoylation via endogenous pathway
Organism: Drosophila melanogaster (Fruit fly)

Class: Protein modification

Sub-pathway: protein N(6)-(lipoyl)lysine from octanoyl-[acyl-carrier-protein]
Step 1 of 2: Putative lipoyltransferase 2, mitochondrial, gene Lipt2, UniProt Q9VN27, EC 2.3.1.181
  octanoyl-[ACP] + L-lysyl-[protein] = N(6)-octanoyl-L-lysyl-[protein] + holo-[ACP] + H(+) [RHEA:17665]
  Location: Mitochondrion
Step 2 of 2: Lipoyl synthase, mitochondrial, gene Las, UniProt Q7JQW6, EC 2.8.1.8
  [[Fe-S] cluster scaffold protein carrying a second [4Fe-4S](2+) cluster] + N(6)-octanoyl-L-lysyl-[protein] + 2 oxidized [2Fe-2S]-[ferredoxin] + 2 S-adenosyl-L-methionine + 4 H(+) = [[Fe-S] cluster scaffold protein] + N(6)-[(R)-dihydrolipoyl]-L-lysyl-[protein] + 4 Fe(3+) + 2 hydrogen sulfide + 2 5'-deoxyadenosine + 2 L-methionine + 2 reduced [2Fe-2S]-[ferredoxin] [RHEA:16585]
  Cofactors: [4Fe-4S] cluster
  Location: Mitochondrion
  Function: Catalyzes the radical-mediated insertion of two sulfur atoms into the C-6 and C-8 positions of the octanoyl moiety bound to the lipoyl domains of lipoate-dependent enzymes, thereby converting the octanoylated domains into lipoylated derivatives.
  Evidence for the pathway: by sequence model
